Protein: Cacna1e (calcium voltage-gated channel subunit alpha1 E)
Species: Rattus norvegicus
Database: PhosphoSitePlus regulatory sites
Protein type: Channel, calcium; Membrane protein, integral; Membrane protein, multi-pass
UniProt: Q07652

Modified sites with a known effect (3):
- T365 phosphorylation: LEVLRRAtIKRSRTE | function: activity, induced | note: potentiation of Ca(2+) currents | PMID 15840578
- S369 phosphorylation: RRATIKRsRTEAMTR | function: activity, induced | note: potentiation of Ca(2+) currents | PMID 15840578
- S1995 phosphorylation: GGRERGRsKERKHLL | function: activity, induced | note: potentiation of Ca(2+) currents | PMID 15840578
